MAPK8IP3 (Homo sapiens): relations recorded in Comparative Toxicogenomics Database
Pathway Commons computed the links between genes from records about chemicals. Many just mean that two genes share a chemical or a treatment in the cited papers.

MAPK8IP3 has its expression controlled by FGF2 [PMID 37664457].
MAPK8IP3 has its state changed by AQP7 [PMID 11972053, 32406909]; AQP9 [PMID 11972053, 19341753, 32406909]; AS3MT [PMID 28537708, 32406909]; CTSL [PMID 23968587, 32406909]; GSTO1 [PMID 16930657, 32406909]; PNP [PMID 12928150, 19248796, 32406909]; SLCO1B1 [PMID 16479312, 32406909].
MAPK8IP3 is affected by 2-methylcholine [PMID 21179406]; Aflatoxin B2 alpha [PMID 30157460]; Arsenic [PMID 32525701]; CGP 52608 [PMID 28238834]; Copper [PMID 30911355]; DDT [PMID 25014179]; Glyphosate [PMID 26302742, 31295307]; N(alpha)-methyl-L-tryptophan [PMID 31054353]; Nor-9-carboxy-delta9-THC [PMID 30521419]; arsenite(3-) [PMID 32406909]; benzo[a]pyrene [PMID 27901495, 30157460]; caffeine [PMID 35688186]; chelator [PMID 30911355]; cisplatin [PMID 27392435]; cobalt dichloride [PMID 19320972, 19376846]; dicrotophos [PMID 28302478]; ozone [PMID 35430440]; paracetamol [PMID 22230336, 33387578]; sertraline [PMID 24865413]; sodium arsenite [PMID 21457566, 28589171]; valproic acid [PMID 29154799]; zebularine [PMID 19194470].
MAPK8IP3 is in a complex with G3BP1; RORA.